NT5E
Organism: Homo sapiens
Protein name: 5'-nucleotidase

Receptors in cell-cell communication lists:
FCRL1 (Fc receptor-like protein 1): listed by Cellinker (via LIANA), NicheNet v2